Curated chemical-gene interactions, Comparative Toxicogenomics Database
Organism: Homo sapiens

Effects on cell and tissue processes:
- the compound analog inhibits the reaction [2-chloro-5-nitrobenzanilide inhibits the reaction [[1-Methyl-3-isobutylxanthine co-treated with Dexamethasone co-treated with INS protein] results in increased fat cell differentiation]], in 3T3-L1 Cells (PMID 28528971)
- the compound analog inhibits the reaction [TNF protein inhibits the reaction [[1-Methyl-3-isobutylxanthine co-treated with Dexamethasone co-treated with INS protein] results in increased fat cell differentiation]], in 3T3-L1 Cells (PMID 28528971)
- the compound analog promotes the reaction [[1-Methyl-3-isobutylxanthine co-treated with Dexamethasone co-treated with INS protein] results in increased fat cell differentiation], in 3T3-L1 Cells (PMID 28528971)

Compound: 4'-methoxychalcone (MeSH C097470)
